# Neurodevelopmental disorder with aminoacyl-tRNA synthetase defect
KEGG disease H02709
Category: Congenital malformation

The aminoacyl-tRNA synthetases (aaRSs) are an evolutionarily ancient family of enzymes that catalyze the esterification reaction linking a transfer RNA (tRNA) with its cognate amino acid matching the anticodon triplet of the tRNA. To date, some neurodevelopmental disorders caused by mutations in aaRS genes have been described. Symptoms of these disorders include intellectual disability, delayed language development and ability to walk, microcephaly, movement disorders, and in some cases seizures.

Genes:
(NEDMAS) SARS1 (seryl-tRNA synthetase 1)
(NDMSCA) VARS1 (valyl-tRNA synthetase 1)
(NEDMILEG) NARS1 (asparaginyl-tRNA synthetase 1)
(NEMMLAS) WARS2 (tryptophanyl tRNA synthetase 2, mitochondrial)
(NEDMSBA) WARS1 (tryptophanyl-tRNA synthetase 1)

Pathways:
Aminoacyl-tRNA biosynthesis (hsa00970)

Subgroups:
NED with microcephaly, ataxia, and seizures (NEDMAS)
NED with microcephaly, seizures, and cortical atrophy (NDMSCA)
NED with microcephaly, impaired language, epilepsy, and gait abnormalities (NEDMILEG)
Neurodevelopmental disorder, mitochondrial, with abnormal movements and lactic acidosis, with or without seizures (NEMMLAS)
NED with microcephaly and speech delay, with or without brain abnormalities (NEDMSBA)

Classification:
Human diseases in ICD-11 classification > 20 Developmental anomalies > Multiple developmental anomalies or syndromes > LD20  Syndromes with central nervous system anomalies as a major feature

Cross-references:
ICD-11: LD20.2
OMIM: 617709 617802 619091 619092 617710 620317

References:
Turvey AK et al. Aminoacyl-tRNA synthetases in human health and disease. Front Physiol 13:1029218 (2022) doi:10.3389/fphys.2022.1029218
Musante L et al. Mutations of the aminoacyl-tRNA-synthetases SARS and WARS2 are implicated in the etiology of autosomal recessive intellectual disability. Hum Mutat 38:621-636 (2017) PMID:28236339 [NEDMAS]
Stephen J et al. Loss of function mutations in VARS encoding cytoplasmic valyl-tRNA synthetase cause microcephaly, seizures, and progressive cerebral atrophy. Hum Genet 137:293-303 (2018) PMID:29691655 [NDMSCA]
Manole A et al. De Novo and Bi-allelic Pathogenic Variants in NARS1 Cause Neurodevelopmental Delay Due to Toxic Gain-of-Function and Partial Loss-of-Function Effects. Am J Hum Genet 107:311-324 (2020) PMID:32738225 [NEDMILEG]
Theisen BE et al. Deficiency of WARS2, encoding mitochondrial tryptophanyl tRNA synthetase, causes severe infantile onset leukoencephalopathy. Am J Med Genet A 173:2505-2510 (2017) PMID:28650581 [NEMMLAS]
Okamoto N et al. Four pedigrees with aminoacyl-tRNA synthetase abnormalities. Neurol Sci 43:2765-2774 (2022) PMID:34585293 [NEDMSBA]
